CcpN regulon
Lactobacillus casei ATCC 334, RegPrecise 3

Biological process: Gluconeogenesis
Regulator family: CcpN
Regulator locus tag: LSEI_2335
Regulog: CcpN - Lactobacillaceae
Regulator type: Transcription factor
Regulation mode: repressor
Size: 1 genes in 1 operons
Method: comparative genomics reconstruction; positions are relative to the first gene's start codon

Regulated operons:
Operon ppdK
  Sites: TTTTTAAATATCTCATTGAAA at -196 (score 4.7); TTCAAAAATAATACATTATAA at -66 (score 5)
  ppdK (LSEI_2334): Pyruvate phosphate dikinase (EC 2.7.9.1)
